A mathematical model

Component M
  values: M = 1
  d(M)/dtime = -k1 * M + k2 * Mp + gx * AM
Component Mp
  values: Mp = 0
  d(Mp)/dtime = gp * AMp + k1 * M - (k2 + fp) * Mp
Component AMp
  values: AMp = 0
  d(AMp)/dtime = fp * Mp + k6 * AM - (k5 + gp) * AMp
Component AM
  values: AM = 0
  d(AM)/dtime = k5 * AMp - (k6 + gx) * AM
Component model_parameters
  values: k2 = 0.1 first order rate constant, k5 = 0.1 first order rate constant, fp = 0.44 first order rate constant, gp = 0.11 first order rate constant, gx = 0.11 first order rate constant, fp1 = 0.88 first order rate constant, gp1 = 0.22 first order rate constant, g1 = 0.01 first order rate constant
  k1 = {0.35 if time > 0 and time < 5; otherwise 0.06}
  k6 = k1
  gp2 = 4 * (fp1 + gp1)
  g2 = 20 * g1
  g3 = 3 * g1
  gp3 = 3 * gp1

This is Modelling Actin-Myosin Binding in Airway Smooth Muscle (CellML model, repository ModelEngineering/ExplorerSB).

Publication: PMID 11053139

This CellML model runs in both OpenCell and COR but to replicate the published results (the first part of figure 3b). The units have been checked and they are consistent.
ABSTRACT: We carried out a detailed mathematical analysis of the effects of length fluctuations on the dynamically evolving cross-bridge distributions, simulating those that occur in airway smooth muscle during breathing. We used the latch regulation scheme of Hai and Murphy (Am. J. Physiol. Cell Physiol. 255:C86-C94, 1988) integrated with Huxley's sliding filament theory of muscle contraction. This analysis showed that imposed length fluctuations decrease the mean number of attached bridges, depress muscle force and stiffness, and increase force-length hysteresis. At frequencies >0.1 Hz, the bond-length distribution of slowly cycling latch bridges changed little over the stretch cycle and contributed almost elastically to muscle force, but the rapidly cycling cross-bridge distribution changed substantially and dominated the hysteresis. By contrast, at frequencies greater than 0.033 Hz this behavior was reversed: the rapid cycling cross-bridge distribution changed little, effectively functioning as a constant force generator, while the latch bridge bond distribution changed substantially and dominated the stiffness and hysteresis. The analysis showed the dissociation of force/length hysteresis and cross-bridge cycling rates when strain amplitude exceeds 3%; that is, there is only a weak coupling between net external mechanical work and the ATP consumption required for cycling cross-bridges during the oscillatory steady state. Although these results are specific to airway smooth muscle, the approach generalizes to other smooth muscles subjected to cyclic length fluctuations.
The original paper reference is cited below:
Perturbed Equilibria of Myosin Binding in Airway Smooth Muscle: Bond-Length Distributions, Mechanics, and ATP Metabolism, Srboljub M. Mijailovich, James P. Butler, and Jeffrey J. Fredberg, 2000, Biophysical Journal, 79, 2667-2681. PubMed ID: 11053139